Reaction: H+ + NADPH + O2 + Tolbutamide <-> H2O + NADP+ + Hydroxytolbutamide (SABIO-RK)
MetaNetX Reaction: MNXR102276

Canis familiaris: unspecific monooxygenase (EC 1.14.14.1). Source: In vitro cytochrome P450-mediated hepatic activities for five substrates in specific pathogen free chickens (PMID 11696084).
  NADPH + H+ + Tolbutamide + O2 => Hydroxytolbutamide + NADP+ + H2O; tissue liver; rate law Michaelis-Menten; pH 7.4, 37 °C; Vmax/Km(Tolbutamide) 0.0004167 ± 0.0001683 l g^-1 s^-1, concentration(NADPH) 0.0005 M, concentration(Tolbutamide) 0 to 0.001 M, Km(Tolbutamide) 0.002402 ± 0.001784 M, Vmax 1.021e-06 ± 7.842e-07 mol s^-1 g^-1
Gallus gallus: unspecific monooxygenase (EC 1.14.14.1). Source: In vitro cytochrome P450-mediated hepatic activities for five substrates in specific pathogen free chickens (PMID 11696084).
  O2 + NADPH + Tolbutamide + H+ => NADP+ + Hydroxytolbutamide + H2O; tissue liver; rate law Michaelis-Menten; pH 7.4, 37 °C; Vmax 1.221e-05 ± 7.882e-06 mol s^-1 g^-1, Km(Tolbutamide) 0.0006276 ± 0.0001456 M, concentration(NADPH) 0.0005 M, concentration(Tolbutamide) 0 to 0.001 M, Vmax/Km(Tolbutamide) 0.02052 ± 0.01492 l g^-1 s^-1
Homo sapiens: unspecific monooxygenase (EC 1.14.14.1), CYP2C9 (P11712). Source: Identification and Functional Assessment of a New CYP2C9 Allelic Variant CYP2C9*59 (PMID 25994031).
  NADPH + Tolbutamide + H+ + O2 => NADP+ + H2O + Hydroxytolbutamide; tissue blood; cofactor Heme; rate law Michaelis-Menten; recombinant; pH 7.5, 37 °C; Vmax/Km(Tolbutamide) 205 ± 18.33 M^-1 s^-1, concentration(unknown compound) 4e-08 to 2e-07 M, Km(Tolbutamide) 6.609e-05 ± 5.53e-06 M, Vmax 0.0135 ± 0.0001667 mol s^-1 mol^-1, concentration(Tolbutamide) 1e-05 to 0.001 M
  Tolbutamide + H+ + O2 + NADPH => Hydroxytolbutamide + H2O + NADP+; tissue blood; cofactor Heme; rate law Michaelis-Menten; recombinant; pH 7.5, 37 °C; concentration(unknown compound) 4e-08 to 2e-07 M, Km(Tolbutamide) 0.0002561 ± 7.6e-06 M, concentration(Tolbutamide) 1e-05 to 0.001 M, Vmax 0.07417 ± 0.0008333 mol s^-1 mol^-1, Vmax/Km(Tolbutamide) 290 ± 11.67 M^-1 s^-1
  Tolbutamide + NADPH + O2 + H+ => H2O + NADP+ + Hydroxytolbutamide; tissue blood; cofactor Heme; rate law Michaelis-Menten; recombinant; pH 7.5, 37 °C; Km(Tolbutamide) 4.624e-05 ± 6.21e-06 M, Vmax 0.1537 ± 0.01033 mol s^-1 mol^-1, concentration(Tolbutamide) 1e-05 to 0.001 M, Vmax/Km(Tolbutamide) 3342 ± 227.3 M^-1 s^-1, concentration(unknown compound) 4e-08 to 2e-07 M